Organism: Homo sapiens

Regulation collected from pathway and interaction resources:
Binding partners, no direction known: EXOC8 [HuRI, IntAct; PMID 32296183]

Intercellular roles and location: ecm, intracellular

Target: KRT36
Identifier: O76013
Protein name: Keratin, type I cuticular Ha6